Organism: Homo sapiens

Regulation collected from pathway and interaction resources:
PPARGC1A (Peroxisome proliferator-activated receptor gamma coactivator 1-alpha) activates [this gene product] [BioGRID, HINT, HPRD, HuRI, IntAct, Lit-BM-17, SPIKE, Wang; PMID 15337744, 12181319, 12522104, 18063693, 18441008, 19462000, 34055231, 32296183, 15100410]
NR0B2 (Nuclear receptor subfamily 0 group B member 2) activates [this gene product] [HPRD, SignaLink3; PMID 15604093, 11705994, 23331499]
DPF2 (Zinc finger protein ubi-d4) inhibits [this gene product] [SIGNOR; PMID 25713408]
PRKCD (Protein kinase C delta type) acts on [this gene product] [HPRD, PhosphoPoint; PMID 16024613]
Signalling regulators without a cited paper, each activates [this gene product]: MEF2A, MEF2B, MEF2C, MEF2D [Wang]
ESR1 (Estrogen receptor) induces transcription of [this gene product] [ExTRI, NTNU.Curated, PAZAR, RegNetwork, TRED, TRRUST, DoRothEA confidence A; PMID 12960079, 18174157, 20211987]
[this gene product] ([this gene product]) induces transcription of [this gene product] [ENCODE-proximal, ExTRI, HOCOMOCO, HTRI, HTRIdb, NTNU.Curated, DoRothEA confidence C; PMID 14978033, 17157980]
ESRRG (Estrogen-related receptor gamma) induces transcription of [this gene product] [ExTRI, GEREDB, NTNU.Curated; PMID 15821111, 17157980]
PPARG (Peroxisome proliferator-activated receptor gamma) induces transcription of [this gene product] [ExTRI, GEREDB, NTNU.Curated; PMID 15821111, 20519122]
AR (Androgen receptor) regulates transcription of [this gene product] [DoRothEA-reviews, DoRothEA confidence A; PMID 17721441]
RBCK1 (RanBP-type and C3HC4-type zinc finger-containing protein 1) induces transcription of [this gene product] [GOA; PMID 20103625]
hsa-miR-125a targets the mRNA of [this gene product] [miRTarBase, ncRDeathDB; PMID 25266720]
hsa-miR-125a-3p targets the mRNA of [this gene product] [ncRDeathDB; PMID 25266720]
hsa-miR-135a targets the mRNA of [this gene product] [miRTarBase; PMID 27227989]
Small molecules without a cited paper, each acts on [this gene product]: 104741 [CancerDrugsDB]
Binding partners, no direction known: ESR1 [HINT, HPRD; PMID 12522104, 9395481, 9058380]; [this gene product] [HINT, HPRD; PMID 17556356, 18441008, 34055231, 16024613]; ESRRG [BioGRID, HINT, HPRD, HuRI, Lit-BM-17; PMID 17488637, 18673300, 33961781, 15604093, 17157980]; NCOA1 [HINT, HPRD, Lit-BM-17; PMID 23975195, 11165056, 15604093]; NCOA3 [BioGRID, HINT, HPRD, Lit-BM-17; PMID 10598588, 19462000, 15604093]; NRIP1 [HINT, Lit-BM-17; PMID 16439465, 15604093]; PNRC2 [HPRD, SPIKE; PMID 11574675]

Intercellular roles and location: intracellular, receptor
SignaLink pathways: Nuclear hormone receptor

Target: ESRRA
Identifier: P11474
Protein name: Steroid hormone receptor ERR1